# ADAM33
Organism: Homo sapiens
Identifier: Q9BZ11
Protein name: Disintegrin and metalloproteinase domain-containing protein 33

Regulation collected from pathway and interaction resources:
1. E2F4 (Transcription factor E2F4) regulates transcription of ADAM33 [HTRIdb; PMID 17531812]
2. Binding partners, no direction known: UBQLN4 [HPRD, SPIKE; PMID 16713569]

Intercellular roles and location: cell surface, cell surface enzyme, ecm regulator, intracellular, plasma membrane transmembrane, receptor, transmembrane, transmembrane predicted